Unc119 (MGI:MGI:1328357)
GO-CAM causal activity model. Organism: Mus musculus.

Annotated activities:
- Unc119 has protein binding; input Nphp3 [physical interaction: PMID 29395339]